Organism: Rickettsia felis (strain ATCC VR-1525 / URRWXCal2) (Rickettsia azadi)

Sub-pathway: 3-deoxy-D-manno-octulosonate from D-ribulose 5-phosphate
Step 2 of 3: 2-dehydro-3-deoxyphosphooctonate aldolase, gene kdsA (RF_0113), UniProt Q4UN94, EC 2.5.1.55
  D-arabinose 5-phosphate + phosphoenolpyruvate + H2O = 3-deoxy-alpha-D-manno-2-octulosonate-8-phosphate + phosphate [RHEA:14053]
  Location: Cytoplasm
  Evidence for the pathway: by sequence model

Pathway: 3-deoxy-D-manno-octulosonate biosynthesis (carbohydrate biosynthesis) in Rickettsia felis (strain ATCC VR-1525 / URRWXCal2) (Rickettsia azadi).
